a (4S)-4-methyl-3-oxohhexanoyl-[acp] (cpd48512) in ModelSEED biochemistry

formula C21H36N3O10PR2S, charge 0; SMILES *[NH2+][C@@H](COP(=O)([O-])OCC(C)(C)[C@@H](O)C(=O)NCCC(=O)NCCSC(=O)CC(=O)[C@@H](C)CC)C(*)=O

Synonyms: a (4S)-4-methyl-3-oxohexanoyl-[acyl-carrier-protein]

MetaCyc 4-Methyl-3-Oxohexanoyl-ACP

Formed in:
- H+ + 2-Methylbutyryl-CoA + Malonyl-acyl-carrierprotein- <=> CoA + CO2 + a (4S)-4-methyl-3-oxohhexanoyl-[acp] (rxn57853)
- NADP + a (4S,3R)-3-hydroxy-4-methylhexanoyl-[acp] <=> NADPH + H+ + a (4S)-4-methyl-3-oxohhexanoyl-[acp] (rxn58135)